Reaction: 1,2-Diacyl-sn-glycerol (1-(11Z)-octadecenoyl,2-(9Z)-octadecenoyl, 18:1(11Z)/18:1(9Z)) (MNXM145566) + 1-(11Z)-octadecenoyl,2-(9Z)-octadecenoyl-sn-glycerol 3-phosphate (MNXM145677) = Triacylglycerol (18:1(11Z)/18:1(9Z)/18:1(9Z)) (MNXM728171) + 1-octadec-11-enoyl-sn-glycerol 3-phosphate (MNXM732146)
Not balanced or not checked.
Compounds:
- 1,2-Diacyl-sn-glycerol (1-(11Z)-octadecenoyl,2-(9Z)-octadecenoyl, 18:1(11Z)/18:1(9Z)) (MNXM145566; biggM:12dgr18111Z1819Z)
- 1-(11Z)-octadecenoyl,2-(9Z)-octadecenoyl-sn-glycerol 3-phosphate (MNXM145677; biggM:pa18111Z1819Z)
- Triacylglycerol (18:1(11Z)/18:1(9Z)/18:1(9Z)) (MNXM728171; seedM:cpd30590)
- 1-octadec-11-enoyl-sn-glycerol 3-phosphate (MNXM732146; seedM:cpd15328)

The same reaction in each source database:
- ModelSEED: 1,2-Diacyl-sn-glycerol (1-(11Z)-octadecenoyl,2-(9Z)-octadecenoyl, 18:1(11Z)/18:1(9Z)) + 1-(11Z)-octadecenoyl,2-(9Z)-octadecenoyl-sn-glycerol 3-phosphate = 1-octadec-11-enoyl-sn-glycerol 3-phosphate + Triacylglycerol (18:1(11Z)/18:1(9Z)/18:1(9Z))

Names: phospholipid: diacylglycerol acyltransferase (18:1(9Z)); R_PLDAGAT18111Z1819Z1819Z3

Source identifiers: ModelSEED rxn35064
MetaNetX MNXR180821
